Organism: Lactobacillus helveticus (Lactobacillus suntoryeus)

Regulator: HTH-type transcriptional regulator LacR, gene lacR, UniProt Q7WTB0
  Function: Negatively regulates the transcription of the lactose utilization genes lacL and lacM.

Pathway: lactose degradation (carbohydrate metabolism) in Lactobacillus helveticus (Lactobacillus suntoryeus).
